CTP biosynthesis via de novo pathway in Salmonella paratyphi C (strain RKS4594)

Class: Pyrimidine metabolism

Sub-pathway: CTP from UDP
Step 2 of 2: CTP synthase, gene pyrG (SPC_3003), UniProt C0PXD6, EC 6.3.4.2
  UTP + L-glutamine + ATP + H2O = CTP + L-glutamate + ADP + phosphate + 2 H(+) [RHEA:26426]
  L-glutamine + H2O = L-glutamate + NH4(+) [RHEA:15889]
  UTP + NH4(+) + ATP = CTP + ADP + phosphate + 2 H(+) [RHEA:16597]
  Regulation: Allosterically activated by GTP, when glutamine is the substrate; GTP has no effect on the reaction when ammonia is the substrate. The allosteric effector GTP functions by stabilizing the protein conformation that binds the tetrahedral intermediate(s) formed during glutamine hydrolysis. Inhibited by the product CTP, via allosteric rather than competitive inhibition.
  Function: Catalyzes the ATP-dependent amination of UTP to CTP with either L-glutamine or ammonia as the source of nitrogen. Regulates intracellular CTP levels through interactions with the four ribonucleotide triphosphates.
  Evidence for the pathway: by sequence model
